Pathway figure: Simplified overview of the receptor tyrosine kinase (RTK)-RAS and RAS-related RHEB signaling pathways
Paper: “Selfish spermatogonial selection”: a novel mechanism for the association between advanced paternal age and neurodevelopmental disorders. Anne Goriely, et al. Am J Psychiatry. ;170(6):599-608. PMC4001324, F1
Automatic matches of the figure's words to Homo sapiens gene names (unchecked): AR, SHOC2, NF1, RHEB, PTEN, CBL, SOS1, MTOR
Automatic matches of the figure's words to Mus musculus gene names (unchecked): Ar, Shoc2, ras, Nf1, Rheb, Pten, Cbl, Sos1, Nras, Tsc2, Mtor

Caption: Simplified overview of the receptor tyrosine kinase (RTK)-RAS and RAS-related RHEB signaling pathways. See () and 34 for more details on pathways. Germline disorders associated with mutations in specific genes along this pathway are indicated in boxes. The gene products that belong to the paternal age-effect class (as defined in text) are in blue and yellow boxes indicate related disorders. RASopathies include Noonan, Costello, LEOPARD and cardio-facio-cutaneous (CFC) syndromes and are caused by mutations in the RAS/MAPK/ERK pathway. Other proteins in the pathway and associated germline disorders for which evidence of direct involvement in the process of selfish spermatogonial selection/paternal age-effect is still lacking are indicated in black. Known tumor-suppressor genes in cancer are indicated by blue circles. The RAS pathway is involved in many cellular process and some of the consequences of pathway activation of are illustrated in the case of transduction occurring in a mitotically active cell (bottom, middle) or during neurotransmission and/or synaptic plasticity (bottom, left and right). Translocation of phosphorylated forms of ERK (pERK) or AKT (pAKT) into the nucleus of a mitotic cell triggers many different cellular responses such as cell growth, proliferation, differentiation, motility and apoptosis. Within excitatory neurons, a few examples of cellular responses triggered by the RAS orRHEB pathways are illustrated and involve molecules such as ribosomal S6 kinase (S6K and RSK2) and eukaryotic translation initiation factor 4E-binding protein 1 (4E-BP1).
